Relations of Homo sapiens VARS1 in Comparative Toxicogenomics Database, through Pathway Commons
This database curates links between chemicals and genes. Its gene-to-gene pairs are inferred by rule, often only because both genes are linked to the same chemical, so the cited papers may not show a direct effect.

VARS1 has its expression controlled by FGF2 [PMID 37664457]; PPARA [PMID 19710929].
VARS1 has its state changed by OGA.
VARS1 is affected by 4,4'-sulfonyldiphenol [PMID 34186270]; Aflatoxin B2 alpha [PMID 30157460]; Arsenic [PMID 25304211]; Bisphenol B [PMID 34186270]; N(alpha)-methyl-L-tryptophan [PMID 31054353]; acrolein [PMID 32845096]; acrylamide [PMID 32763439]; bisphenol A [PMID 25047013, 25181051, 26063408, 33670352, 34947998, 37567409]; bisphenol F [PMID 34186270]; caffeine [PMID 35688186]; carbamazepine [PMID 25979313]; cisplatin [PMID 25596134, 27594783]; clodronic acid [PMID 25596134]; cobalt dichloride [PMID 19320972]; coumestrol [PMID 19167446]; crocidolite asbestos [PMID 29523930]; cyclosporin A [PMID 25562108]; diazinon [PMID 22964155]; dicrotophos [PMID 28302478]; diethylstilbestrol [PMID 21658437, 36621641]; enzyme inhibitor [PMID 23301498]; ethyl methanesulfonate [PMID 23649840]; fenofibrate [PMID 25596134]; ibuprofen [PMID 25596134]; ifosfamide [PMID 25596134].
VARS1 is affected by methyl methanesulfonate [PMID 23649840]; nickel atom [PMID 25583101]; ochratoxin A [PMID 30559759]; ozone [PMID 32845096]; paracetamol [PMID 21420995, 25704631, 29067470]; perfluorooctane-1-sulfonic acid [PMID 36864359]; pirinixic acid [PMID 19710929]; ribonucleotide; sodium arsenite [PMID 29361514, 34032870]; urethane [PMID 28818685]; valproic acid [PMID 23179753, 25979313]; zoledronic acid [PMID 20977926].